A compound

[Properties]
* Formula: C34H30N2O9
* Exact mass: 610.1951
* Mol weight: 610.61

[Classification]
* Phytochemical compounds > Alkaloids > Alkaloids derived from tryptophan and anthranilic acid > Acridone alkaloids

Name of this compound: Atalanine
KEGG compound C10644

[Cross-references]
* CAS: 50906-85-9
* PubChem: 12827
* KNApSAcK: C00002138
* NIKKAJI: J2.408.770K
